Reaction: PMF (MNXM01) [side 1] + norfloxacin (MNXM64938) [side 2] = PMF (MNXM01) [side 2] + norfloxacin (MNXM64938) [side 1]
Mass and charge balanced. Transport between compartments.
Compounds:
- PMF (MNXM01; mnx:PMF), H, charge 1, SMILES [H+]
- norfloxacin (MNXM64938; chebi:100246), C16H18FN3O3, charge 0, SMILES CCN1C=C(C(=O)O)C(=O)C2=CC(F)=C(N3CCNCC3)C=C21

The same reaction in each source database:
- MetaCyc: norfloxacin [inside] + H+ [outside] <=> norfloxacin [outside] + H+ [inside]

Names: norfloxacin:proton antiport

Source identifiers: MetaCyc TRANS-RXN2317-82
MetaNetX MNXR194036
